FUT4: pathway-derived functional interactions
Reactome functional interaction network. Organism: Homo sapiens.

FUT4 is acted on by [expression control] ELK1.